EC 6.3.4.25: 2-amino-2'-deoxyadenylo-succinate synthase (BRENDA)
MetaCyc pathways: dZTP biosynthesis

Protein:
- Sinbacteraceae bacterium phage, cyanophage S-2L [Zhou 2021, Sleiman 2021]
- purZ (A0A2H5BHJ6); Acinetobacter phage SH-Ab 15497 [Zhou 2021]
- purZ (G3FFN6); Vibrio phage phiVC8 [Sleiman 2021]

Natural substrates and products:
- no substrates: guanosine 5'-monophosphate, IMP replacing dGMP or other ribonucleoside 5'-triphosphates replacing ATP; Acinetobacter phage SH-Ab 15497 [Zhou 2021]
- ATP + dGMP + L-aspartate -> ADP + phosphate + 2-amino-2'-deoxy-N6-[(2S)-succino]adenylate; Acinetobacter phage SH-Ab 15497, Sinbacteraceae bacterium phage [Zhou 2021]

Substrates and products:
- no substrates: GMP replacing dGMP or other ribonucleoside 5'-triphosphates replacing ATP; Acinetobacter phage SH-Ab 15497 [Zhou 2021]
- ATP + dGMP + L-aspartate -> ADP + phosphate + 2-amino-2'-deoxy-N6-[(2S)-succino]adenylate; Vibrio phage phiVC8, cyanophage S-2L [Sleiman 2021]
- ATP + diMP + L-aspartate -> ADP + phosphate + 2-amino-2'-deoxy-N6-[(2S)-succino]adenylate (38% of the activity with dGMP); Acinetobacter phage SH-Ab 15497 [Zhou 2021]

Function:
- physiological function (cyanophage S-2L and Vibrio phage PhiVC8 encode a third purine pathway catalyzed by PurZ. PurZ condenses aspartate with deoxyguanylate into dSMP (N6-succino-2-amino-2'-deoxyadenylate), which undergoes defumarylation and phosphorylation to give dZTP (2-amino-2'-deoxyadenosine-5'-triphosphate), a substrate for the phage DNA polymerase); Vibrio phage phiVC8, cyanophage S-2L [Sleiman 2021]

Variants:
- F307K (strong increase in Km value for ATP, no activity with IMP); Sinbacteraceae bacterium phage [Zhou 2021]
- N306T (strong increase in Km value for ATP, no activity with IMP); Sinbacteraceae bacterium phage [Zhou 2021]
- N309D (strong increase in Km value for ATP, no activity with IMP); Sinbacteraceae bacterium phage [Zhou 2021]
- S15D (loss of catalytic activity); Sinbacteraceae bacterium phage [Zhou 2021]
- T274G (271fold increase in Km value for Asp); Sinbacteraceae bacterium phage [Zhou 2021]

pH optimum:
- 9.5; Acinetobacter phage SH-Ab 15497 [Zhou 2021]

Crystal structure:
- structure of apo-PurZ at 1.3 A resolution and structures in complex with ATP, with dGMP, ATP, and Mg2+, and with beta,gamma-methyleneadenosine 5'-triphosphate, dGMP, and aspartate; Vibrio phage phiVC8 [Sleiman 2021]

Names used:
- Adenylosuccinate synthetase; Vibrio phage phiVC8 [Sleiman 2021]
- phiVC8_p27; Vibrio phage phiVC8 [Sleiman 2021]
- purZ; Acinetobacter phage SH-Ab 15497, Sinbacteraceae bacterium phage, Vibrio phage phiVC8 [Zhou 2021, Sleiman 2021]
- SHab15497_00039; Acinetobacter phage SH-Ab 15497, Sinbacteraceae bacterium phage [Zhou 2021]

References:
[Zhou 2021] Zhou, Y.; Xu, X.; Wei, Y.; Cheng, Y.; Guo, Y.; Khudyakov, I.; Liu, F.; He, P.; Song, Z.; Li, Z.; Gao, Y.; Ang, E.; Zhao, H.; Zhang, Y.; Zhao, S. A widespread pathway for substitution of adenine by diaminopurine in phage genomes (2021), Science, 372, 512-516 .
[Sleiman 2021] Sleiman, D.; Garcia, P.; Lagune, M.; Loch, J.; Haouz, A.; Taib, N.; Roethlisberger, P.; Gribaldo, S.; Marliere, P.; Kaminski, P. A third purine biosynthetic pathway encoded by aminoadenine-based viral DNA genomes (2021), Science, 372, 516-520 .